Lam|Lama5|Lamb1|Lamc2
Organism: Mus musculus

Receptors in cell-cell communication lists:
1. Itga6+Itgb1: listed by Baccin 2020; ecm ligand; curators' verdict: correct; PMID 16988024
2. Itga6+Itgb4: listed by Baccin 2020; ecm ligand; curators' verdict: correct; PMID 16988024